3-deoxy-D-manno-octulosonate biosynthesis in Citrobacter koseri (strain ATCC BAA-895 / CDC 4225-83 / SGSC4696)

Class: Carbohydrate biosynthesis

Sub-pathway: 3-deoxy-D-manno-octulosonate from D-ribulose 5-phosphate
Step 2 of 3: 2-dehydro-3-deoxyphosphooctonate aldolase, gene kdsA (CKO_01279), UniProt A8AG06, EC 2.5.1.55
  D-arabinose 5-phosphate + phosphoenolpyruvate + H2O = 3-deoxy-alpha-D-manno-2-octulosonate-8-phosphate + phosphate [RHEA:14053]
  Location: Cytoplasm
  Evidence for the pathway: by sequence model
